MNXR131552: reaction in the MetaNetX namespace

Reaction: (2E)-geranyl diphosphate (MNXM100) = Unknown (MNXM1104963) + diphosphate (MNXM11)
Not balanced or not checked.
Compounds:
- (2E)-geranyl diphosphate (MNXM100; chebi:58057), C10H17O7P2, charge -3, SMILES CC(C)=CCC/C(C)=C/COP(=O)([O-])OP(=O)([O-])[O-]
- Unknown (MNXM1104963; sabiorkM:7)
- diphosphate (MNXM11; chebi:33019), HO7P2, charge -3, SMILES [H]OP(=O)([O-])OP(=O)([O-])[O-]
EC numbers: 4.2.3

The same reaction in each source database:
- SABIO-RK 12867: Geranyl diphosphate = Unknown + Diphosphate
